Receptor: STRA6
Organism: Homo sapiens
Protein name: Receptor for retinol uptake STRA6

Ligands in cell-cell communication lists:
1. RBP4 (Retinol-binding protein 4): listed by Baccin 2019 (via LIANA), CellChatDB v2, CellPhoneDB v5, CellTalkDB, Cellinker (via LIANA), ConnectomeDB2025, LIANA consensus, LRdb, NicheNet v2, OmniPath ligrecextra, Ramilowski 2015, connectomeDB2020, iTALK; RBP4 signalling; secreted signaling; ligand-receptor; secreted ligand; inferred from the human pair; literature supported; PMID 23959802
2. Retinal: listed by MEBOCOST; metabolite transporter; PMID 27830500
3. TTR (Transthyretin): listed by NicheNet v1; predicted
4. Vitamin A: listed by MEBOCOST; metabolite transporter; PMID 21782034, 19112531, 25481334, 22665496, 27830501, 32597569, 21704730, 23591992, 26729422, 31956331, 26373900